# UTP-A complex
Organism: Homo sapiens
Complex Portal accession: CPX-2450
Also called: t-UTP complex

Required for early co-transcriptional events in ribosome biogenesis, acting as an RNA chaperone to initiate ribosome assembly. At the earliest stages of transcription, three subunits of UTPA (UTP8, UTP9 and UTP17) bind to nascent pre-rRNA at the very 5′ end while the remaining four subunits (UTP10, UTP4, UTP5 and UTP15) interact with nucleotides further downstream in the 5'-external transcribed spacer (ETS). May also act to stimulate U3 snoRNP recruitment. A sub-unit of the small subunit (SSU) processome, a 2.2 MDa ribonucleoprotein complex involved in the processing, assembly and maturation of nascent pre-ribosomal RNA to form the small ribosomal subunit. The SSU processome is a giant particle composed of numerous ribosome assembly factors, including the UTP-A, UTP-B (CPX-2688) and MPP10 (CPX-2478) complexes, the U3 small nucleolar ribonucleoprotein (snoRNP) and many individual proteins.

Gene Ontology: t-UTP complex (GO:0034455); maturation of SSU-rRNA (GO:0030490)

Components:
- WDR43 (WD repeat-containing protein 43, UniProt Q15061)
- WDR75 (WD repeat-containing protein 75, UniProt Q8IWA0)
- UTP15 (U3 small nucleolar RNA-associated protein 15 homolog, UniProt Q8TED0)
- UTP4 (U3 small nucleolar RNA-associated protein 4 homolog, UniProt Q969X6)
- HEATR1 (HEAT repeat-containing protein 1, UniProt Q9H583)
- NOL11 (Nucleolar protein 11, UniProt Q9H8H0)

Reactome: R-HSA-6790880
Evidence: biological system reconstruction evidence based on inference from background scientific knowledge used in manual assertion (ECO:0005547)
References: PMID 35441050, PMID 34516797, PMID 22916032